Organism: Homo sapiens
Source: OmniPath curated transcription factor targets (part 4 of 6)

Targets, with the resources that list them, continued:
- MED20: HTRIdb; PMID 20554955
- MED23: HTRIdb; PMID 20554955
- MED25: HTRIdb; PMID 20554955
- MED7: HTRIdb; PMID 20554955
- MEF2A: HTRIdb; PMID 20554955
- MEF2C: HTRIdb; PMID 20554955
- MEF2D: HTRIdb; PMID 20554955
- MEGF11: HTRIdb; PMID 20554955
- MEGF9: HTRIdb; PMID 20554955
- MELK: HTRIdb; PMID 20554955
- MEOX1: HTRIdb; PMID 20554955
- MESD: HTRIdb; PMID 20554955
- METAP1: HTRIdb; PMID 20554955
- METAP1D: HTRIdb; PMID 20554955
- METTL14: HTRIdb; PMID 20554955
- METTL16: HTRIdb; PMID 20554955
- METTL18 (methyltransferase 18, RPL3 N3(tau)-histidine): HTRIdb; PMID 20554955
- METTL21A: HTRIdb; PMID 20554955
- METTL23: HTRIdb; PMID 20554955
- METTL24: HTRIdb; PMID 20554955
- METTL8: HTRIdb; PMID 20554955
- METTL9: HTRIdb; PMID 20554955
- MEX3C: HTRIdb; PMID 20554955
- MFAP5: HTRIdb; PMID 20554955
- MFHAS1: HTRIdb; PMID 20554955
- MFSD11: HTRIdb; PMID 20554955
- MFSD6 (major facilitator superfamily domain containing 6): HTRIdb; PMID 20554955
- MFSD8 (major facilitator superfamily domain containing 8): HTRIdb; PMID 20554955
- MGAT1 (alpha-1,3-mannosyl-glycoprotein 2-beta-N-acetylglucosaminyltransferase): HTRIdb; PMID 20554955
- MGAT4A: HTRIdb; PMID 20554955
- MGAT5: HTRIdb; PMID 20554955
- MGME1: HTRIdb; PMID 20554955
- MGST2: HTRIdb; PMID 20554955
- MIA2 (MIA SH3 domain ER export factor 2): HTRIdb; PMID 20554955
- MICAL2: HTRIdb; PMID 20554955
- MICAL3: HTRIdb; PMID 20554955
- MICOS10: HTRIdb; PMID 20554955
- MID1IP1: HTRIdb; PMID 20554955
- MIDEAS (mitotic deacetylase associated SANT domain protein): HTRIdb; PMID 20554955
- MIEF2: HTRIdb; PMID 20554955
- MINDY1: HTRIdb; PMID 20554955
- MINDY3: HTRIdb; PMID 20554955
- MINK1: HTRIdb; PMID 20554955
- MIPEP: HTRIdb; PMID 20554955
- MIR155HG: HTRIdb; PMID 20554955
- MIR22HG: HTRIdb; PMID 20554955
- MIS18BP1: HTRIdb; PMID 20554955
- MITF: HTRIdb; PMID 20554955
- MIX23: HTRIdb; PMID 20554955
- MKI67: HTRIdb; PMID 20554955
- MKKS: HTRIdb; PMID 20554955
- MKLN1 (muskelin 1): HTRIdb; PMID 20554955
- MKNK1: HTRIdb; PMID 20554955
- MKRN1 (makorin ring finger protein 1): HTRIdb; PMID 20554955
- MLIP: HTRIdb; PMID 20554955
- MLKL: HTRIdb; PMID 20554955
- MLLT10 (MLLT10 histone lysine methyltransferase DOT1L cofactor): HTRIdb; PMID 20554955
- MLLT3: HTRIdb; PMID 20554955
- MMACHC: HTRIdb; PMID 20554955
- MMD: HTRIdb; PMID 20554955
- MMGT1: HTRIdb; PMID 20554955
- MMP20: HTRIdb; PMID 20554955
- MMP25: HTRIdb; PMID 20554955
- MMRN1: HTRIdb; PMID 20554955
- MND1: HTRIdb; PMID 20554955
- MNDA: HTRIdb; PMID 20554955
- MNT: HTRIdb; PMID 20554955
- MNX1: HTRIdb; PMID 20554955
- MOB1B: HTRIdb; PMID 20554955
- MOB4: HTRIdb; PMID 20554955
- MOGAT1: HTRIdb; PMID 20554955
- MORF4L1: HTRIdb; PMID 20554955
- MOSMO: HTRIdb; PMID 20554955
- MOXD1: HTRIdb; PMID 20554955
- MPRIP: HTRIdb; PMID 20554955
- MPZL2: HTRIdb; PMID 20554955
- MPZL3: HTRIdb; PMID 20554955
- MR1: HTRIdb; PMID 20554955
- MREG: HTRIdb; PMID 20554955
- MRFAP1L1: HTRIdb; PMID 20554955
- MRPL1: HTRIdb; PMID 20554955
- MRPL10 (mitochondrial ribosomal protein L10): HTRIdb; PMID 20554955
- MRPL11 (mitochondrial ribosomal protein L11): HTRIdb; PMID 20554955
- MRPL15: HTRIdb; PMID 20554955
- MRPL32: HTRIdb; PMID 20554955
- MRPL36: HTRIdb; PMID 20554955
- MRPL39: HTRIdb; PMID 20554955
- MRPL40 (mitochondrial ribosomal protein L40): HTRIdb; PMID 20554955
- MRPL44: HTRIdb; PMID 20554955
- MRPL47: HTRIdb; PMID 20554955
- MRPL48: HTRIdb; PMID 20554955
- MRPS18B: HTRIdb; PMID 20554955
- MRPS27: HTRIdb; PMID 20554955
- MRPS31: HTRIdb; PMID 20554955
- MRPS5: HTRIdb; PMID 20554955
- MRTFA: HTRIdb; PMID 20554955
- MSANTD2: HTRIdb; PMID 20554955
- MSGN1: HTRIdb; PMID 20554955
- MSH3: HTRIdb; PMID 20554955
- MSI2: HTRIdb; PMID 20554955
- MSL2: HTRIdb; PMID 20554955
- MSL3: HTRIdb; PMID 20554955
- MSRA (methionine sulfoxide reductase A): HTRIdb; PMID 20554955
- MSS51: HTRIdb; PMID 20554955
- MST1L: HTRIdb; PMID 20554955
- MTA2: HTRIdb; PMID 20554955
- MTA3: HTRIdb; PMID 20554955
- MTAP: HTRIdb; PMID 20554955
- MTCL1 (microtubule crosslinking factor 1): HTRIdb; PMID 20554955
- MTCL3: HTRIdb; PMID 20554955
- MTDH: HTRIdb; PMID 20554955
- MTERF4: HTRIdb; PMID 20554955
- MTFP1: HTRIdb; PMID 20554955
- MTIF3: HTRIdb; PMID 20554955
- MTMR6: HTRIdb; PMID 20554955
- MTO1: HTRIdb; PMID 20554955
- MTR: HTRIdb; PMID 20554955
- MTSS1: HTRIdb; PMID 20554955
- MTURN: HTRIdb; PMID 20554955
- MTUS1: HTRIdb; PMID 20554955
- MTX3: HTRIdb; PMID 20554955
- MUC15: HTRIdb; PMID 20554955
- MUC4: HTRIdb; PMID 20554955
- MUS81: HTRIdb; PMID 20554955
- MVB12B: HTRIdb; PMID 20554955
- MXD1: HTRIdb; PMID 20554955
- MXD4: HTRIdb; PMID 20554955
- MXI1: HTRIdb; PMID 20554955
- MYB (MYB proto-oncogene, transcription factor): HTRIdb; PMID 20554955
- MYBBP1A: HTRIdb; PMID 20554955
- MYBL1: HTRIdb; PMID 20554955
- MYC: HTRIdb; PMID 20554955
- MYCBP2: HTRIdb; PMID 20554955
- MYH9: HTRIdb; PMID 20554955
- MYL12A: HTRIdb; PMID 20554955
- MYL12B: HTRIdb; PMID 20554955
- MYLIP: HTRIdb; PMID 20554955
- MYNN: HTRIdb; PMID 20554955
- MYO18B: HTRIdb; PMID 20554955
- MYO1D (myosin ID): HTRIdb; PMID 20554955
- MYO1E: HTRIdb; PMID 20554955
- MYO3B: HTRIdb; PMID 20554955
- MYO5A: HTRIdb; PMID 20554955
- MYO5C: HTRIdb; PMID 20554955
- MYOM1: HTRIdb; PMID 20554955
- MYOM2: HTRIdb; PMID 20554955
- N4BP1: HTRIdb; PMID 20554955
- N4BP2: HTRIdb; PMID 20554955
- N4BP2L2: HTRIdb; PMID 20554955
- NAA25 (N-alpha-acetyltransferase 25, NatB auxiliary subunit): HTRIdb; PMID 20554955
- NAA30: HTRIdb; PMID 20554955
- NAA38: HTRIdb; PMID 20554955
- NAALADL1: HTRIdb; PMID 20554955
- NAB1: HTRIdb; PMID 20554955
- NAB2: HTRIdb; PMID 20554955
- NABP1: HTRIdb; PMID 20554955
- NADK2: HTRIdb; PMID 20554955
- NAF1: HTRIdb; PMID 20554955
- NAIF1: HTRIdb; PMID 20554955
- NALCN: HTRIdb; PMID 20554955
- NALF1: HTRIdb; PMID 20554955
- NANOGP8: HTRIdb; PMID 20554955
- NAP1L4: HTRIdb; PMID 20554955
- NAPB: HTRIdb; PMID 20554955
- NAPEPLD: HTRIdb; PMID 20554955
- NARS2: HTRIdb; PMID 20554955
- NBAS: HTRIdb; PMID 20554955
- NBN: HTRIdb; PMID 20554955
- NBPF1: HTRIdb; PMID 20554955
- NBPF11: HTRIdb; PMID 20554955
- NBPF12: HTRIdb; PMID 20554955
- NBPF14: HTRIdb; PMID 20554955
- NBPF15: HTRIdb; PMID 20554955
- NBPF9 (NBPF member 9): HTRIdb; PMID 20554955
- NBR1: HTRIdb; PMID 20554955
- NCALD (neurocalcin delta): HTRIdb; PMID 20554955
- NCAM1: HTRIdb; PMID 20554955
- NCAM2: HTRIdb; PMID 20554955
- NCAN: HTRIdb; PMID 20554955
- NCF4: HTRIdb; PMID 20554955
- NCK1: HTRIdb; PMID 20554955
- NCK2: HTRIdb; PMID 20554955
- NCKAP1 (NCK associated protein 1): HTRIdb; PMID 20554955
- NCMAP: HTRIdb; PMID 20554955
- NCOA1: HTRIdb; PMID 20554955
- NCOA2: HTRIdb; PMID 20554955
- NCOA3 (nuclear receptor coactivator 3): HTRIdb; PMID 20554955
- NCOA7: HTRIdb; PMID 20554955
- NDC80: HTRIdb; PMID 20554955
- NDFIP1: HTRIdb; PMID 20554955
- NDFIP2 (Nedd4 family interacting protein 2): HTRIdb; PMID 20554955
- NDNF (neuron derived neurotrophic factor): HTRIdb; PMID 20554955
- NDRG1: HTRIdb; PMID 20554955
- NDST4: HTRIdb; PMID 20554955
- NDUFA5: HTRIdb; PMID 20554955
- NDUFA7: HTRIdb; PMID 20554955
- NDUFAF6: HTRIdb; PMID 20554955
- NDUFB3: HTRIdb; PMID 20554955
- NDUFB5: HTRIdb; PMID 20554955
- NDUFB6: HTRIdb; PMID 20554955
- NDUFB8: HTRIdb; PMID 20554955
- NDUFB9: HTRIdb; PMID 20554955
- NDUFS2: HTRIdb; PMID 20554955
- NDUFS6: HTRIdb; PMID 20554955
- NDUFV2: HTRIdb; PMID 20554955
- NEB: HTRIdb; PMID 20554955
- NECAP2: HTRIdb; PMID 20554955
- NEDD4L: HTRIdb; PMID 20554955
- NEDD9: HTRIdb; PMID 20554955
- NEGR1 (neuronal growth regulator 1): HTRIdb; PMID 20554955
- NEK1: HTRIdb; PMID 20554955
- NEK7: HTRIdb; PMID 20554955
- NELL2: HTRIdb; PMID 20554955
- NEMF: HTRIdb; PMID 20554955
- NEO1: HTRIdb; PMID 20554955
- NET1: HTRIdb; PMID 20554955
- NETO1: HTRIdb; PMID 20554955
- NEURL3 (neuralized E3 ubiquitin protein ligase 3): HTRIdb; PMID 20554955
- NF1: HTRIdb; PMID 20554955
- NFAT5: HTRIdb; PMID 20554955
- NFATC1: CollecTRI, ExTRI, GEREDB, HTRIdb, NTNU.Curated; PMID 19564342, 20554955
- NFATC2: HTRIdb; PMID 20554955
- NFATC3: HTRIdb; PMID 20554955
- NFE2L2: HTRIdb; PMID 20554955
- NFE2L3: HTRIdb; PMID 20554955
- NFIA: HTRIdb; PMID 20554955
- NFIL3: HTRIdb; PMID 20554955
- NFKB1: CollecTRI, HTRIdb, IntAct; PMID 25567984, 20554955
- NFKBIA: HTRIdb; PMID 20554955
- NFKBIE (NFKB inhibitor epsilon): HTRIdb; PMID 20554955
- NFKBIL1: HTRIdb; PMID 20554955
- NFKBIZ: HTRIdb; PMID 20554955
- NFRKB: HTRIdb; PMID 20554955
- NFS1 (NFS1 cysteine desulfurase): HTRIdb; PMID 20554955
- NFYC: HTRIdb; PMID 20554955
- NHEJ1: HTRIdb; PMID 20554955
- NHLRC1: HTRIdb; PMID 20554955
- NHLRC2: HTRIdb; PMID 20554955
- NHLRC3: HTRIdb; PMID 20554955
- NHSL1: HTRIdb; PMID 20554955
- NIBAN1 (niban apoptosis regulator 1): HTRIdb; PMID 20554955
- NIBAN3: HTRIdb; PMID 20554955
- NID1: HTRIdb; PMID 20554955
- NID2: HTRIdb; PMID 20554955
- NINJ2 (ninjurin 2): HTRIdb; PMID 20554955
- NIPAL4: HTRIdb; PMID 20554955
- NKAPP1: HTRIdb; PMID 20554955
- NKD1: HTRIdb; PMID 20554955
- NKIRAS1: HTRIdb; PMID 20554955
- NKX2-4: HTRIdb; PMID 20554955
- NLGN1: HTRIdb; PMID 20554955
- NLK: HTRIdb; PMID 20554955
- NLN: HTRIdb; PMID 20554955
- NLRC4: HTRIdb; PMID 20554955
- NLRC5: HTRIdb; PMID 20554955
- NME2P1: HTRIdb; PMID 20554955
- NME7: HTRIdb; PMID 20554955
- NMI: HTRIdb; PMID 20554955
- NMRAL1 (NmrA like redox sensor 1): HTRIdb; PMID 20554955
- NMT2: HTRIdb; PMID 20554955
- NMUR2: HTRIdb; PMID 20554955
- NOA1 (nitric oxide associated 1): HTRIdb; PMID 20554955
- NOAZFP: HTRIdb; PMID 20554955
- NOD2: HTRIdb; PMID 20554955
- NOL10: HTRIdb; PMID 20554955
- NOL3: HTRIdb; PMID 20554955
- NOL4L: HTRIdb; PMID 20554955
- NOL8: HTRIdb; PMID 20554955
- NOP10: HTRIdb; PMID 20554955
- NOP58: HTRIdb; PMID 20554955
- NOS1AP: HTRIdb; PMID 20554955
- NOSIP: HTRIdb; PMID 20554955
- NOTCH2: HTRIdb; PMID 20554955
- NOTCH2NLA: HTRIdb; PMID 20554955
- NOX3: HTRIdb; PMID 20554955
- NPAS3: HTRIdb; PMID 20554955
- NPAS4: HTRIdb; PMID 20554955
- NPAT: HTRIdb; PMID 20554955
- NPC1: HTRIdb; PMID 20554955
- NPEPPS: HTRIdb; PMID 20554955
- NPFF: HTRIdb; PMID 20554955
- NPNT: HTRIdb; PMID 20554955
- NR1D1: HTRIdb; PMID 20554955
- NR2C2AP (nuclear receptor 2C2 associated protein): HTRIdb; PMID 20554955
- NR3C1: HTRIdb; PMID 20554955
- NR3C2: HTRIdb; PMID 20554955
- NR4A2: HTRIdb; PMID 20554955
- NR4A3: HTRIdb; PMID 20554955
- NR5A2: HTRIdb; PMID 20554955
- NRDC: HTRIdb; PMID 20554955
- NREP: HTRIdb; PMID 20554955
- NRG1: HTRIdb; PMID 20554955
- NRG3: HTRIdb; PMID 20554955
- NRL: HTRIdb; PMID 20554955
- NRM: HTRIdb; PMID 20554955
- NRP1 (neuropilin 1): HTRIdb; PMID 20554955
- NRROS (negative regulator of reactive oxygen species): HTRIdb; PMID 20554955
- NRXN3: HTRIdb; PMID 20554955
- NSD2 (nuclear receptor binding SET domain protein 2): HTRIdb; PMID 20554955
- NSD3 (nuclear receptor binding SET domain protein 3): HTRIdb; PMID 20554955
- NSF: HTRIdb; PMID 20554955
- NSL1: HTRIdb; PMID 20554955
- NSMAF: HTRIdb; PMID 20554955
- NSMCE1 (NSE1 component of SMC5/6 complex): HTRIdb; PMID 20554955
- NSMCE2: HTRIdb; PMID 20554955
- NSMCE3: HTRIdb; PMID 20554955
- NSUN5: HTRIdb; PMID 20554955
- NSUN5P1: HTRIdb; PMID 20554955
- NSUN5P2: HTRIdb; PMID 20554955
- NSUN6: HTRIdb; PMID 20554955
- NT5C2: HTRIdb; PMID 20554955
- NT5DC3: HTRIdb; PMID 20554955
- NT5E: HTRIdb; PMID 20554955
- NTRK2: HTRIdb; PMID 20554955
- NUAK2: HTRIdb; PMID 20554955
- NUCB2: HTRIdb; PMID 20554955
- NUDCD1: HTRIdb; PMID 20554955
- NUDCD3: HTRIdb; PMID 20554955
- NUDT16: HTRIdb; PMID 20554955
- NUDT3: HTRIdb; PMID 20554955
- NUDT6 (nudix hydrolase 6): HTRIdb; PMID 20554955
- NUF2: HTRIdb; PMID 20554955
- NUGGC: HTRIdb; PMID 20554955
- NUP107: HTRIdb; PMID 20554955
- NUP133: HTRIdb; PMID 20554955
- NUP153: HTRIdb; PMID 20554955
- NUP160: HTRIdb; PMID 20554955
- NUP210L: HTRIdb; PMID 20554955
- NUP43: HTRIdb; PMID 20554955
- NUSAP1 (nucleolar and spindle associated protein 1): HTRIdb; PMID 20554955
- NUTM1: HTRIdb; PMID 20554955
- NVL (nuclear VCP like): HTRIdb; PMID 20554955
- NXPE3: HTRIdb; PMID 20554955
- NYAP2: HTRIdb; PMID 20554955
- OAF: HTRIdb; PMID 20554955
- OAS1: HTRIdb; PMID 20554955
- OASL: HTRIdb; PMID 20554955
- OAT: HTRIdb; PMID 20554955
- OBI1: HTRIdb; PMID 20554955
- OBSCN: HTRIdb; PMID 20554955
- ODAD2: HTRIdb; PMID 20554955
- ODAD4: HTRIdb; PMID 20554955
- ODC1: HTRIdb; PMID 20554955
- ODF1: HTRIdb; PMID 20554955
- ODF2L: HTRIdb; PMID 20554955
- OGA: CollecTRI, ExTRI, HTRIdb; PMID 17360565, 20554955
- OGT: HTRIdb; PMID 20554955
- OIP5: HTRIdb; PMID 20554955
- OLIG3: HTRIdb; PMID 20554955
- OLR1: HTRIdb; PMID 20554955
- OMG: HTRIdb; PMID 20554955
- OPRM1: HTRIdb; PMID 20554955
- OPTN: HTRIdb; PMID 20554955
- OR2A4: HTRIdb; PMID 20554955
- OR2B2: HTRIdb; PMID 20554955
- OR2T29: HTRIdb; PMID 20554955
- OR2T3: HTRIdb; PMID 20554955
- OR2T34: HTRIdb; PMID 20554955
- OR2T5: HTRIdb; PMID 20554955
- OR4A5: HTRIdb; PMID 20554955
- OR4D1: HTRIdb; PMID 20554955
- OR4D2: HTRIdb; PMID 20554955
- OR56B1: HTRIdb; PMID 20554955
- OR5B21: HTRIdb; PMID 20554955
- OR5M11: HTRIdb; PMID 20554955
- OR6X1: HTRIdb; PMID 20554955
- OR8U8: HTRIdb; PMID 20554955
- ORC1: HTRIdb; PMID 20554955
- ORMDL1: HTRIdb; PMID 20554955
- OSBPL10: HTRIdb; PMID 20554955
- OSBPL1A: HTRIdb; PMID 20554955
- OSBPL3: HTRIdb; PMID 20554955
- OSBPL6: HTRIdb; PMID 20554955
- OSBPL7 (oxysterol binding protein like 7): HTRIdb; PMID 20554955
- OSBPL9 (oxysterol binding protein like 9): HTRIdb; PMID 20554955
- OSGEPL1: HTRIdb; PMID 20554955
- OSGIN2 (oxidative stress induced growth inhibitor family member 2): HTRIdb; PMID 20554955
- OSR2: HTRIdb; PMID 20554955
- OSTF1: HTRIdb; PMID 20554955
- OTOGL (otogelin like): HTRIdb; PMID 20554955
- OTUB2: HTRIdb; PMID 20554955
- OTUD1: HTRIdb; PMID 20554955
- OTUD4: HTRIdb; PMID 20554955
- OTUD5: HTRIdb; PMID 20554955
- OTUD7B: HTRIdb; PMID 20554955
- OTULIN: HTRIdb; PMID 20554955
- OTULINL: HTRIdb; PMID 20554955
- OVOS1P: HTRIdb; PMID 20554955
- OXCT1: HTRIdb; PMID 20554955
- OXNAD1: HTRIdb; PMID 20554955
- OXR1 (oxidation resistance 1): HTRIdb; PMID 20554955
- P2RX7: HTRIdb; PMID 20554955
- P2RY11: HTRIdb; PMID 20554955
- P2RY14: HTRIdb; PMID 20554955
- P4HA3 (prolyl 4-hydroxylase subunit alpha 3): HTRIdb; PMID 20554955
- PA2G4 (proliferation-associated 2G4): HTRIdb; PMID 20554955
- PAAF1: HTRIdb; PMID 20554955
- PABPC1: HTRIdb; PMID 20554955
- PABPC1L: HTRIdb; PMID 20554955
- PACC1: HTRIdb; PMID 20554955
- PACS1: HTRIdb; PMID 20554955
- PAFAH2: HTRIdb; PMID 20554955
- PAG1: HTRIdb; PMID 20554955
- PAIP1: HTRIdb; PMID 20554955
- PAK1: HTRIdb; PMID 20554955
- PAK5 (p21 (RAC1) activated kinase 5): HTRIdb; PMID 20554955
- PALD1 (phosphatase domain containing paladin 1): HTRIdb; PMID 20554955
- PALLD: HTRIdb; PMID 20554955
- PALM2AKAP2: HTRIdb; PMID 20554955
- PANK2 (pantothenate kinase 2): HTRIdb; PMID 20554955
- PANK3: HTRIdb; PMID 20554955
- PAQR8: HTRIdb; PMID 20554955
- PARD3: HTRIdb; PMID 20554955
- PARD3B: HTRIdb; PMID 20554955
- PARP1: HTRIdb; PMID 20554955
- PARP16 (poly(ADP-ribose) polymerase family member 16): HTRIdb; PMID 20554955
- PARP4: HTRIdb; PMID 20554955
- PARP6: HTRIdb; PMID 20554955
- PARP8 (poly(ADP-ribose) polymerase family member 8): HTRIdb; PMID 20554955
- PARPBP: HTRIdb; PMID 20554955
- PARVA: HTRIdb; PMID 20554955
- PASK: HTRIdb; PMID 20554955
- PATJ: HTRIdb; PMID 20554955
- PATL2 (PAT1 homolog 2): HTRIdb; PMID 20554955
- PAWR: HTRIdb; PMID 20554955
- PAX8 (paired box 8): HTRIdb; PMID 20554955
- PBLD: HTRIdb; PMID 20554955
- PBOV1: HTRIdb; PMID 20554955
- PBX3: HTRIdb; PMID 20554955
- PCBP2: HTRIdb; PMID 20554955
- PCCA: HTRIdb; PMID 20554955
- PCDH15: HTRIdb; PMID 20554955
- PCDH17: HTRIdb; PMID 20554955
- PCDH9: HTRIdb; PMID 20554955
- PCED1B: HTRIdb; PMID 20554955
- PCF11: HTRIdb; PMID 20554955
- PCGF3: HTRIdb; PMID 20554955
- PCGF5: HTRIdb; PMID 20554955
- PCK2: HTRIdb; PMID 20554955
- PCLO: HTRIdb; PMID 20554955
- PCMT1: HTRIdb; PMID 20554955
- PCMTD1: HTRIdb; PMID 20554955
- PCNX1 (pecanex 1): HTRIdb; PMID 20554955
- PCNX2: HTRIdb; PMID 20554955
- PCNX3: HTRIdb; PMID 20554955
- PCNX4: HTRIdb; PMID 20554955
- PCSK5: HTRIdb; PMID 20554955
- PCSK6: HTRIdb; PMID 20554955
- PCTP: HTRIdb; PMID 20554955
- PCYOX1: HTRIdb; PMID 20554955
- PDCD1LG2 (programmed cell death 1 ligand 2): HTRIdb; PMID 20554955
- PDCD4: HTRIdb; PMID 20554955
- PDCD6IP: HTRIdb; PMID 20554955
- PDE11A: HTRIdb; PMID 20554955
- PDE1A: HTRIdb; PMID 20554955
- PDE3B: HTRIdb; PMID 20554955
- PDE4B: HTRIdb; PMID 20554955
- PDE4D: HTRIdb; PMID 20554955
- PDE4DIP (phosphodiesterase 4D interacting protein): HTRIdb; PMID 20554955
- PDE6H: HTRIdb; PMID 20554955
- PDE7A: HTRIdb; PMID 20554955
- PDE7B: HTRIdb; PMID 20554955
- PDE8B: HTRIdb; PMID 20554955
- PDGFRA: HTRIdb; PMID 20554955
- PDHX: HTRIdb; PMID 20554955
- PDIK1L: HTRIdb; PMID 20554955
- PDK1: HTRIdb; PMID 20554955
- PDK2: HTRIdb; PMID 20554955
- PDLIM1: HTRIdb; PMID 20554955
- PDP1: HTRIdb; PMID 20554955
- PDS5B: HTRIdb; PMID 20554955
- PDSS1: HTRIdb; PMID 20554955
- PDXDC1: HTRIdb; PMID 20554955
- PDZK1: HTRIdb; PMID 20554955
- PDZK1P1: HTRIdb; PMID 20554955
- PEAK1 (pseudopodium enriched atypical kinase 1): HTRIdb; PMID 20554955
- PECR: HTRIdb; PMID 20554955
- PELI1: HTRIdb; PMID 20554955
- PELI2: HTRIdb; PMID 20554955
- PELP1: HTRIdb; PMID 20554955
- PER1: HTRIdb; PMID 20554955
- PEX13: HTRIdb; PMID 20554955
- PEX14: HTRIdb; PMID 20554955
- PEX19 (peroxisomal biogenesis factor 19): HTRIdb; PMID 20554955
- PEX2: HTRIdb; PMID 20554955
- PEX3: HTRIdb; PMID 20554955
- PEX39: HTRIdb; PMID 20554955
- PFAS: HTRIdb; PMID 20554955
- PFDN1: HTRIdb; PMID 20554955
- PFDN6: HTRIdb; PMID 20554955
- PFKFB2: HTRIdb; PMID 20554955
- PGAP1: HTRIdb; PMID 20554955
- PGBD2: HTRIdb; PMID 20554955
- PGGHG: HTRIdb; PMID 20554955
- PGM5: HTRIdb; PMID 20554955
- PGRMC2: HTRIdb; PMID 20554955
- PGS1: HTRIdb; PMID 20554955
- PHACTR2 (phosphatase and actin regulator 2): HTRIdb; PMID 20554955
- PHAF1: HTRIdb; PMID 20554955
- PHB1: HTRIdb; PMID 20554955
- PHC1: HTRIdb; PMID 20554955
- PHC3: HTRIdb; PMID 20554955
- PHF1: HTRIdb; PMID 20554955
- PHF11: HTRIdb; PMID 20554955
- PHF12: HTRIdb; PMID 20554955
- PHF19: HTRIdb; PMID 20554955
- PHF20L1: HTRIdb; PMID 20554955
- PHF21A: HTRIdb; PMID 20554955
- PHF5A: HTRIdb; PMID 20554955
- PHF6: HTRIdb; PMID 20554955
- PHIP: HTRIdb; PMID 20554955
- PHKA1: HTRIdb; PMID 20554955
- PHLDA1 (pleckstrin homology like domain family A member 1): HTRIdb; PMID 20554955
- PHLDB2: HTRIdb; PMID 20554955
- PHLPP1: HTRIdb; PMID 20554955
- PHTF1: HTRIdb; PMID 20554955
- PHTF2 (putative homeodomain transcription factor 2): HTRIdb; PMID 20554955
- PI4K2B: HTRIdb; PMID 20554955
- PI4KB: HTRIdb; PMID 20554955
- PICALM: HTRIdb; PMID 20554955
- PIGC: HTRIdb; PMID 20554955
- PIGR: HTRIdb; PMID 20554955
- PIGV: HTRIdb; PMID 20554955
- PIH1D1: HTRIdb; PMID 20554955
- PIK3AP1: HTRIdb; PMID 20554955
- PIK3C2A (phosphatidylinositol-4-phosphate 3-kinase catalytic subunit type 2 alpha): HTRIdb; PMID 20554955
- PIK3C2B: HTRIdb; PMID 20554955
- PIK3C3: HTRIdb; PMID 20554955
- PIK3CA: HTRIdb; PMID 20554955
- PIK3CG (phosphatidylinositol-4,5-bisphosphate 3-kinase catalytic subunit gamma): HTRIdb; PMID 20554955
- PIK3R1: HTRIdb; PMID 20554955
- PIK3R5: HTRIdb; PMID 20554955
- PIKFYVE: HTRIdb; PMID 20554955
- PIM1: HTRIdb; PMID 20554955
- PIM2: CollecTRI, GEREDB, HTRIdb; PMID 18424697, 20554955
- PIP4K2A: HTRIdb; PMID 20554955
- PIP4P1: HTRIdb; PMID 20554955
- PIP5K1B: HTRIdb; PMID 20554955
- PIR: HTRIdb; PMID 20554955
- PITPNB: HTRIdb; PMID 20554955
- PITPNC1: HTRIdb; PMID 20554955
- PITPNM2: HTRIdb; PMID 20554955
- PJA2: HTRIdb; PMID 20554955
- PKHD1: HTRIdb; PMID 20554955
- PKIA: HTRIdb; PMID 20554955
- PKM: HTRIdb; PMID 20554955
- PLA1A: HTRIdb; PMID 20554955
- PLA2G2C: HTRIdb; PMID 20554955
- PLA2G4A: HTRIdb; PMID 20554955
- PLA2G4E: HTRIdb; PMID 20554955
- PLAA: HTRIdb; PMID 20554955
- PLAC8: HTRIdb; PMID 20554955
- PLAGL1: HTRIdb; PMID 20554955
- PLAT: HTRIdb; PMID 20554955
- PLB1 (phospholipase B1): HTRIdb; PMID 20554955
- PLCB1: HTRIdb; PMID 20554955
- PLCD1: HTRIdb; PMID 20554955
- PLCD3 (phospholipase C delta 3): HTRIdb; PMID 20554955
- PLCE1: HTRIdb; PMID 20554955
- PLCG1: HTRIdb; PMID 20554955
- PLCH1: HTRIdb; PMID 20554955
- PLCL1 (phospholipase C like 1 (inactive)): HTRIdb; PMID 20554955
- PLCL2 (phospholipase C like 2): HTRIdb; PMID 20554955
- PLCXD2: HTRIdb; PMID 20554955
- PLD1: HTRIdb; PMID 20554955
- PLD2: HTRIdb; PMID 20554955
- PLEC: HTRIdb; PMID 20554955
- PLEK: HTRIdb; PMID 20554955
- PLEKHA6: HTRIdb; PMID 20554955
- PLEKHA8: HTRIdb; PMID 20554955
- PLEKHF1: HTRIdb; PMID 20554955
- PLEKHG1: HTRIdb; PMID 20554955
- PLEKHH2: HTRIdb; PMID 20554955
- PLEKHH3: HTRIdb; PMID 20554955
- PLEKHM3: HTRIdb; PMID 20554955
- PLEKHS1: HTRIdb; PMID 20554955
- PLGLB2: HTRIdb; PMID 20554955
- PLGRKT: HTRIdb; PMID 20554955
- PLK3: HTRIdb; PMID 20554955
- PLN: HTRIdb; PMID 20554955
- PLPP6: HTRIdb; PMID 20554955
- PLPPR5: HTRIdb; PMID 20554955
- PLVAP: HTRIdb; PMID 20554955
- PLXNA4: HTRIdb; PMID 20554955
- PLXNC1: HTRIdb; PMID 20554955
- PM20D2: HTRIdb; PMID 20554955
- PMAIP1 (phorbol-12-myristate-13-acetate-induced protein 1): HTRIdb; PMID 20554955
- PMCH: HTRIdb; PMID 20554955
- PNISR: HTRIdb; PMID 20554955
- PNKD: HTRIdb; PMID 20554955
- PNKP: HTRIdb; PMID 20554955
- PNMA1 (PNMA family member 1): HTRIdb; PMID 20554955
- PNO1: HTRIdb; PMID 20554955
- PNP: HTRIdb; PMID 20554955
- PNPLA1: HTRIdb; PMID 20554955
- PNPLA6: HTRIdb; PMID 20554955
- PNPT1: HTRIdb; PMID 20554955
- PNRC1: HTRIdb; PMID 20554955
- POC1B: HTRIdb; PMID 20554955
- POC5: HTRIdb; PMID 20554955
- POGZ: HTRIdb; PMID 20554955
- POLD3: HTRIdb; PMID 20554955
- POLE3: HTRIdb; PMID 20554955
- POLG2: HTRIdb; PMID 20554955
- POLI: HTRIdb; PMID 20554955
- POLN: HTRIdb; PMID 20554955
- POLR1A: HTRIdb; PMID 20554955
- POLR1G: HTRIdb; PMID 20554955
- POLR2B: HTRIdb; PMID 20554955
- POLR2D: HTRIdb; PMID 20554955
- POLR2G: HTRIdb; PMID 20554955
- POLR3A: HTRIdb; PMID 20554955
- POLR3GL: HTRIdb; PMID 20554955
- POM121: HTRIdb; PMID 20554955
- POM121C (POM121 transmembrane nucleoporin C): HTRIdb; PMID 20554955
- POMT2: HTRIdb; PMID 20554955
- POSTN: HTRIdb; PMID 20554955
- POU2F1: HTRIdb; PMID 20554955
- PPAN: HTRIdb; PMID 20554955
- PPARD: HTRIdb; PMID 20554955
- PPARG: HTRIdb; PMID 20554955
- PPFIA1: HTRIdb; PMID 20554955
- PPFIBP1: HTRIdb; PMID 20554955
- PPIL3: HTRIdb; PMID 20554955
- PPIL4: HTRIdb; PMID 20554955
- PPIL6: HTRIdb; PMID 20554955
- PPIP5K2: HTRIdb; PMID 20554955
- PPM1B: HTRIdb; PMID 20554955
- PPM1D: HTRIdb; PMID 20554955
- PPM1L: HTRIdb; PMID 20554955
- PPM1M: HTRIdb; PMID 20554955
- PPME1 (protein phosphatase methylesterase 1): HTRIdb; PMID 20554955
- PPOX: HTRIdb; PMID 20554955
- PPP1R10: HTRIdb; PMID 20554955
- PPP1R12A: HTRIdb; PMID 20554955
- PPP1R12B: HTRIdb; PMID 20554955
- PPP1R13L: HTRIdb; PMID 20554955
- PPP1R16B: HTRIdb; PMID 20554955
- PPP1R18: HTRIdb; PMID 20554955
- PPP1R1C: HTRIdb; PMID 20554955
- PPP1R2: HTRIdb; PMID 20554955
- PPP1R3B: HTRIdb; PMID 20554955
- PPP1R3F: HTRIdb; PMID 20554955
- PPP2R2A: HTRIdb; PMID 20554955
- PPP2R5A: HTRIdb; PMID 20554955
- PPP2R5B: HTRIdb; PMID 20554955
- PPP2R5C: HTRIdb; PMID 20554955
- PPP2R5E: HTRIdb; PMID 20554955
- PPP3CA (protein phosphatase 3 catalytic subunit alpha): HTRIdb; PMID 20554955
- PPP3CB: HTRIdb; PMID 20554955
- PPP3CC (protein phosphatase 3 catalytic subunit gamma): HTRIdb; PMID 20554955
- PPP3R1: HTRIdb; PMID 20554955
- PPP4R1: HTRIdb; PMID 20554955
- PPP4R2: HTRIdb; PMID 20554955
- PPP4R3B: HTRIdb; PMID 20554955
- PPP6C: HTRIdb; PMID 20554955
- PPT1: HTRIdb; PMID 20554955
- PPTC7: HTRIdb; PMID 20554955
- PPWD1: HTRIdb; PMID 20554955
- PQBP1 (polyglutamine binding protein 1): HTRIdb; PMID 20554955
- PRAG1: HTRIdb; PMID 20554955
- PRCD: HTRIdb; PMID 20554955
- PRCP: HTRIdb; PMID 20554955
- PRDM1: HTRIdb; PMID 20554955
- PRDM10: HTRIdb; PMID 20554955
- PRDM12: HTRIdb; PMID 20554955
- PRDM2: HTRIdb; PMID 20554955
- PRDM8: HTRIdb; PMID 20554955
- PRDX1: HTRIdb; PMID 20554955
- PREX1: HTRIdb; PMID 20554955
- PRF1: HTRIdb; PMID 20554955
- PRH2: HTRIdb; PMID 20554955
- PRIMPOL: HTRIdb; PMID 20554955
- PRKACB (protein kinase cAMP-activated catalytic subunit beta): HTRIdb; PMID 20554955
- PRKAR1A: HTRIdb; PMID 20554955
- PRKAR2B: HTRIdb; PMID 20554955
- PRKCA: HTRIdb; PMID 20554955
- PRKCB: HTRIdb; PMID 20554955
- PRKCH: HTRIdb; PMID 20554955
- PRKCQ: HTRIdb; PMID 20554955
- PRKD1: HTRIdb; PMID 20554955
- PRKDC: HTRIdb; PMID 20554955
- PRKG1: HTRIdb; PMID 20554955
- PRKN: HTRIdb; PMID 20554955
- PRKRA: HTRIdb; PMID 20554955
- PRKX: HTRIdb; PMID 20554955
- PRLHR (prolactin releasing hormone receptor): HTRIdb; PMID 20554955
- PROB1 (proline rich basic protein 1): HTRIdb; PMID 20554955
- PROM1 (prominin 1): HTRIdb; PMID 20554955
- PRORP: HTRIdb; PMID 20554955
- PROSER1: HTRIdb; PMID 20554955
- PRPF3: HTRIdb; PMID 20554955
- PRPF38A: HTRIdb; PMID 20554955
- PRPF39: HTRIdb; PMID 20554955
- PRPF40A: HTRIdb; PMID 20554955
- PRR11: HTRIdb; PMID 20554955
- PRR20A: HTRIdb; PMID 20554955
- PRR20B: HTRIdb; PMID 20554955
- PRR20C: HTRIdb; PMID 20554955
- PRR29: HTRIdb; PMID 20554955
- PRR4: HTRIdb; PMID 20554955
- PRR5L (proline rich 5 like): HTRIdb; PMID 20554955
- PRRC2B: HTRIdb; PMID 20554955
- PRRC2C: HTRIdb; PMID 20554955
- PRRG2: HTRIdb; PMID 20554955
- PRRT1: HTRIdb; PMID 20554955
- PRSS1: HTRIdb; PMID 20554955
- PRSS2 (serine protease 2): HTRIdb; PMID 20554955
- PRSS23: HTRIdb; PMID 20554955
- PRSS3: HTRIdb; PMID 20554955
- PRSS53: HTRIdb; PMID 20554955
- PRTFDC1: HTRIdb; PMID 20554955
- PRTG: HTRIdb; PMID 20554955
- PRUNE1: HTRIdb; PMID 20554955
- PRUNE2: HTRIdb; PMID 20554955
- PSEN2: HTRIdb; PMID 20554955
- PSIP1: HTRIdb; PMID 20554955

Transcription factor: FOXP3 (forkhead box P3)
